Organism: Homo sapiens

Ligands in cell-cell communication lists:
- BMP10 (Bone morphogenetic protein 10): listed by ICELLNET (via LIANA), LIANA consensus
- GDF2 (Growth/differentiation factor 2): listed by ICELLNET (via LIANA), LIANA consensus

Receptor: ACVR2B+ACVRL1